Trip10 (MGI:MGI:2146901)
GO-CAM causal activity model. Organism: Mus musculus.

Other statements:
- Trip10 (located in microtubule) [PMID 12192036]